Text mining of the figure suggests these Homo sapiens genes: CA1, SAMD9L, MCU, ORAI1, LAT, ITK

Caption: Schematic diagram of the signaling pathway that connects store-operated Ca2+ entry with NFAT-dependent gene transcription in T cells. (a) Resting T cells have a membrane potential (maintained primarily by Kv1.3 K+ channels) of approximately −50 mV and intracellular free Ca2+ concentrations ([Ca2+]i) of 50–100 nM that are maintained by the plasma membrane Ca2+ ATPase (PMCA), the sarco-endoplasmic reticulum Ca2+-ATPase (SERCA) that pumps Ca2+ into the lumen of the endoplasmic reticulum (ER), and electrogenic Na+-Ca2+ exchangers (NCX, not shown). Immunoreceptors include antigen receptors on T and B cells (TCR, BCR), Fcε receptors on mast cells, or Fcγ receptors on NK cells. The concentration of free Ca2+ in the ER ([Ca2+]ER) is several hundred μM; hence the EF-hand of STIM1 is saturated with Ca2+, and STIM1 does not form higher-order oligomers (dimers are depicted, but the oligomerization state of STIM1 in resting cells is not fully defined). The transcription factor NFAT is heavily phosphorylated and localized to the cytoplasm. (b) Activated T cells. T cell receptors assemble into signaling complexes that contain scaffold proteins such as LAT and SLP-76, tyrosine kinases such as Lck, ZAP70, and Itk, and phospholipase C (PLC)γ (not all of which are shown). Inositol 1,4,5-trisphosphate (IP3) produced by PLCγbinds to IP3 receptors in the ER membrane, causing the release of Ca2+ from the ER. As a result of the depletion of ER Ca2+ stores, Ca2+ dissociates from EF-hand 1 of STIM1 and causes a conformational change (unfolding of the EF-SAM domain in the ER lumen) that leads to oligomerization (tetramers are depicted, but the oligomerization state of STIM1 in activated cells is not fully defined). The STIM oligomers move to sites of ER–plasma membrane apposition, recruit ORAI proteins to these sites, and cause CRAC channels to open. The resulting increase in [Ca2+]i causes the universal and abundant cytoplasmic Ca2+ sensor calmodulin (CaM) to bind to many channels and enzymes and modulate their activity. Among the targets of CaM are the phosphatase calcineurin, which dephosphorylates NFAT and causes its nuclear translocation, thus activating NFAT-dependent transcription; the PMCA pump whose activity is increased by CaM binding; and the KCa3.1 K+ channel that maintains membrane potential and the driving force for Ca2+ entry. Activated cells also show relocalization of mitochondria toward the plasma membrane, a process expected to maintain CRAC channel activity by diminishing Ca2+-dependent inactivation. MCU: mitochondrial Ca2+ uniporter. CK1, GSK3, DYRK: NFAT kinases.
Paper: Molecular Basis of Calcium Signaling in Lymphocytes: STIM and ORAI. Patrick G. Hogan, et al. Annu Rev Immunol. ;28:491-533. PMC2861828, F1
Pathway figure: Signaling pathway that connects store-operated Ca2+ entry with NFAT-dependent gene transcription in T cells
